Relations of Homo sapiens ADAMTS7P1 in Comparative Toxicogenomics Database, through Pathway Commons

ADAMTS7P1 is affected by Lactic Acid [PMID 30851411].